Polyketide sugar unit biosynthesis in Lacticaseibacillus casei
Subsystem of Koduru2022 - Lactobacillus casei LC5 (BioModels MODEL2210190003), a genome-scale metabolic model of Lacticaseibacillus casei. It holds 7 reactions and 8 genes.

reaction | equation | compartment | EC | gene rule | PMID
G1PTT: glucose 1 phosphate thymidylyltransferase | dTTP + D-Glucose 1-phosphate + H+ → dTDPglucose + Diphosphate | cytosol | 2.7.7.24 | COBRAProtein223 or COBRAProtein223 | -
TDPGDH: dTDPglucose 4,6-dehydratase | dTDPglucose → dTDP-4-dehydro-6-deoxy-D-glucose + H2O | cytosol | 4.2.1.46 | COBRAProtein495 or COBRAProtein495 | -
TDPDRE: dTDP-4-dehydrorhamnose 3,5-epimerase | dTDP-4-dehydro-6-deoxy-D-glucose ⇌ dTDP-4-dehydro-6-deoxy-L-mannose | cytosol | 5.1.3.13 | COBRAProtein493 | -
TDPDRR: dTDP-4-dehydrorhamnose reductase | dTDP-6-deoxy-L-mannose + Nicotinamide adenine dinucleotide phosphate ⇌ dTDP-4-dehydro-6-deoxy-L-mannose + H+ + Nicotinamide adenine dinucleotide phosphate - reduced | cytosol | 1.1.1.133 | COBRAProtein494 or COBRAProtein494 | -
RMI: L-rhamnose isomerase | L-Rhamnose ⇌ L-Rhamnulose | cytosol | 5.3.1.14 | COBRAProtein690 | -
RMK: rhamnulokinase | ATP + L-Rhamnulose → ADP + H+ + L-Rhamnulose 1-phosphate | cytosol | 2.7.1.5 | COBRAProtein691 | -
RMPA: Rhamnulose-1-phosphate aldolase | L-Rhamnulose 1-phosphate ⇌ Dihydroxyacetone phosphate + L-Lactaldehyde | cytosol | 4.1.2.19 | COBRAProtein475 or COBRAProtein476 | -

Genes: COBRAProtein223, COBRAProtein475, COBRAProtein476, COBRAProtein493, COBRAProtein494, COBRAProtein495, COBRAProtein690, COBRAProtein691